Reaction catalysed:
- N-phenylhydroxylamine = 2-aminophenol
Rhea reactions: N-phenylhydroxylamine = 2-aminophenol (RHEA:19245)

Swiss-Prot proteins (2 in 1 organisms):
- Ectopseudomonas oleovorans (Pseudomonas oleovorans): habA (O52214), habB (O52216)

This is EC 5.4.4.1, (hydroxyamino)benzene mutase.
Other names: HAB mutase; hydroxylaminobenzene hydroxymutase; hydroxylaminobenzene mutase
Class: Isomerases (EC 5.-.-.-) > Intramolecular transferases (EC 5.4.-.-) > Transferring hydroxy groups (EC 5.4.4.-)
